NKCT1 protein, Naja kaouthia
Mus musculus, Comparative Toxicogenomics Database, MeSH C000591546

Interactions in context:
- [Gold binds to NKCT1 protein, Naja kaouthia] inhibits the reaction [Diethylnitrosamine results in decreased activity of CAT protein] (PMID 27836789)
- [Gold binds to NKCT1 protein, Naja kaouthia] inhibits the reaction [Diethylnitrosamine results in increased activity of GPT protein] (PMID 27836789)
- [Gold binds to NKCT1 protein, Naja kaouthia] inhibits the reaction [Diethylnitrosamine results in increased expression of GPT protein] (PMID 27836789)

Effects on cell and tissue processes:
- [Gold binds to NKCT1 protein, Naja kaouthia] inhibits the reaction [Diethylnitrosamine results in increased alkaline phosphatase activity], in Serum (PMID 27836789)
- [Gold binds to NKCT1 protein, Naja kaouthia] inhibits the reaction [Diethylnitrosamine results in decreased glutathione peroxidase activity], in Liver (PMID 27836789)
- [Gold binds to NKCT1 protein, Naja kaouthia] inhibits the reaction [Diethylnitrosamine results in decreased glutathione transferase activity], in Liver (PMID 27836789)
- [Gold binds to NKCT1 protein, Naja kaouthia] inhibits the reaction [Diethylnitrosamine results in increased lactate dehydrogenase activity], in Serum (PMID 27836789)
- [Gold binds to NKCT1 protein, Naja kaouthia] inhibits the reaction [Diethylnitrosamine results in increased L-aspartate:2-oxoglutarate aminotransferase activity], in Serum (PMID 27836789)
- NKCT1 protein, Naja kaouthia inhibits the reaction [Diethylnitrosamine results in increased L-aspartate:2-oxoglutarate aminotransferase activity], in Serum (PMID 27836789)
- [Gold binds to NKCT1 protein, Naja kaouthia] inhibits the reaction [Diethylnitrosamine results in decreased superoxide dismutase activity], in Liver (PMID 27836789)
